Reaction catalysed:
- (6R)-2-acetyl-6-(3-acetyl-2,4,6-trihydroxy-5-methylphenyl)-3-hydroxy-6-methylcyclohexa-2,4-dien-1-one + NAD(+) = (S)-usnate + NADH + 2 H(+)
Rhea reactions: (6R)-2-acetyl-6-(3-acetyl-2,4,6-trihydroxy-5-methylphenyl)-3-hydroxy-6-methylcyclohexa-2,4-dien-1-one + NAD(+) = (S)-usnate + NADH + 2 H(+) (RHEA:21876)

This is EC 1.1.1.199, (S)-usnate reductase.
Class: Oxidoreductases (EC 1.-.-.-) > Acting on the CH-OH group of donors (EC 1.1.-.-) > With NAD(+) or NADP(+) as acceptor (EC 1.1.1.-)
